Category: Atypical chemokine receptor
Organism: Homo sapiens
Source: UniProt family, subfamily

Members (4):
- ACKR1, ACKR2, ACKR3, ACKR4